Pathway figure: COL10A1 regulates EMT, tumor cell proliferation and metastasis by phosphorylating Smad in conjunction with DDR2 and activating the TGFB signaling pathway
Paper: Oncogenic mechanisms of COL10A1 in cancer and clinical challenges (Review). Qiang Yi, et al. Oncol Rep. 2024 Dec;52(6). PMC11487528, F2
Automatic matches of the figure's words to Homo sapiens gene names (unchecked): COL10A1, DDR2, MMP2, MMP9, CDH1, CDH2, SOX9

Caption: COL10A1 regulates EMT, tumor cell proliferation and metastasis by phosphorylating Smad in conjunction with DDR2 and activating the TGF-β signaling pathway. The figure was generated using Figdraw. COL10A1, collagen type X α1 chain; DDR2, discoidin domain receptor tyrosine kinase 2; EMT, epithelial-mesenchymal transition; pS, phosphoserine; RI, receptor I; SARA, Smad anchor for receptor activation
